APPBP2: innate immunity interactions
Curated in InnateDB. Organism: Homo sapiens.

AHCY interacts with APPBP2 (physical association). two hybrid, PMID 25416956
CUL3 interacts with APPBP2 (physical association). anti tag coimmunoprecipitation, epithelial cell, embryonic kidney cell line, PMID 21145461